Pmpca (MGI:MGI:1918568)
Organism: Mus musculus
Type: Gene Ontology causal activity model

Other statements:
- Pmpca (located in mitochondrion) [PMID 18614015]